MNXR152672: (3R)-3-hydroxybutanoyl-[acyl-carrier protein]:NADP+ oxidoreductase

Reaction: NADP(+) + (3R)-3-Hydroxybutanoyl-[acyl-carrier protein] = acetoacetyl-[acp] + NADPH
Not balanced or not checked.
Compounds:
- NADP(+) (MNXM5; chebi:58349), C21H25N7O17P3, charge -3, SMILES NC(=O)C1=CC=C[N+]([C@@H]2O[C@H](COP(=O)([O-])OP(=O)([O-])OC[C@H]3O[C@@H](N4C=NC5=C4N=CN=C5N)[C@H](OP(=O)([O-])[O-])[C@@H]3O)[C@@H](O)[C@H]2O)=C1
- (3R)-3-Hydroxybutanoyl-[acyl-carrier protein] (MNXM728726; keggC:C04618), C4H7O2S*, charge 0, SMILES [*]SC(=O)C[C@@H](C)O
- acetoacetyl-[acp] (MNXM727386; chebi:2393), C4H5O2S*, charge 0, SMILES [*]SC(=O)CC(C)=O
- NADPH (MNXM738702; chebi:57783), C21H26N7O17P3, charge -4, SMILES NC(=O)C1=CN([C@@H]2O[C@H](COP(=O)([O-])OP(=O)([O-])OC[C@H]3O[C@@H](N4C=NC5=C4N=CN=C5N)[C@H](OP(=O)([O-])[O-])[C@@H]3O)[C@@H](O)[C@H]2O)C=CC1
EC numbers: 1.1.1.-; 1.1.1.100 (3-oxoacyl-[acyl-carrier-protein] reductase); 2.3.1.85 (fatty-acid synthase system); 2.3.1.86 (fatty-acyl-CoA synthase system)

The same reaction in each source database:
- KEGG R04533 ((3R)-3-hydroxybutanoyl-[acyl-carrier protein]:NADP+ oxidoreductase): (3R)-3-Hydroxybutanoyl-[acyl-carrier protein] + NADP+ <=> Acetoacetyl-[acp] + NADPH + H+
- ModelSEED rxn05339 ((3R)-3-Hydroxybutanoyl-[acyl-carrier protein]:NADP+ oxidoreductase; 3-oxoacyl-[acyl-carrier protein] reductase, 3-ketoacyl-acyl carrier protein reductase; 3oxoacyl-acp reductase (c4:0); R04533): NADP + (R)-3-Hydroxybutanoyl-[acyl-carrier protein] = NADPH + Acetoacetyl-ACP
- ModelSEED rxn31254 (3-oxoacyl-[acyl-carrier protein] reductase, chloroplast / 3-ketoacyl-acyl carrier protein reductase; (3R)-3-Hydroxybutanoyl-[acyl-carrier protein]:NADP+ oxidoreductase; 3-oxoacyl-[acyl-carrier protein] reductase, 3-ketoacyl-acyl carrier protein reductase; 3oxoacyl-acp reductase (c4:0); R_R04533_p): NADP + (R)-3-Hydroxybutanoyl-[acyl-carrier protein] = NADPH + Acetoacetyl-ACP
